Pathway figure: Protein–protein interaction (PPI) and co-expression network analysis of predicted target genes associated with miR-126 and miR-155
Paper: Circulating miR-126 and miR-155 are associated with environmental lead exposure: A translational approach via human biomonitoring and bioinformatic networks. Alejandra González-Bravo, et al. Toxicol Rep. 2026 Jun;16(NA). PMC12887092, F7

Caption: Protein–protein interaction (PPI) and co-expression network analysis of predicted target genes associated with miR-126 and miR-155. Networks were generated using Enrichr-KG, integrating protein interaction data and co-expression information. Nodes represent target genes or enriched functional terms, and edges indicate known or predicted interactions. Only associations with an adjusted p-value < 0.05 are shown. These analyses are exploratory and aimed at identifying shared biological pathways potentially influenced by altered miRNA expression. PPI: protein–protein interaction; GO: Gene Ontology; KEGG: Kyoto Encyclopedia of Genes and Genomes
